Organism: Clostridium beijerinckii (strain ATCC 51743 / NCIMB 8052) (Clostridium acetobutylicum)

Sub-pathway: L-valine from pyruvate
Step 2 of 4: Ketol-acid reductoisomerase (NADP(+)), gene ilvC (Cbei_0218), UniProt A6LPX8, EC 1.1.1.86
  (2R)-2,3-dihydroxy-3-methylbutanoate + NADP(+) = (2S)-2-acetolactate + NADPH + H(+) [RHEA:22068]
  (2R,3R)-2,3-dihydroxy-3-methylpentanoate + NADP(+) = (S)-2-ethyl-2-hydroxy-3-oxobutanoate + NADPH + H(+) [RHEA:13493]
  Cofactors: Mg(2+)
  Function: Involved in the biosynthesis of branched-chain amino acids (BCAA). Catalyzes an alkyl-migration followed by a ketol-acid reduction of (S)-2-acetolactate (S2AL) to yield (R)-2,3-dihydroxy-isovalerate. In the isomerase reaction, S2AL is rearranged via a Mg-dependent methyl migration to produce 3-hydroxy-3-methyl-2-ketobutyrate (HMKB). In the reductase reaction, this 2-ketoacid undergoes a metal-dependent reduction by NADPH to yield (R)-2,3-dihydroxy-isovalerate.
  Evidence for the pathway: by sequence model
Step 3 of 4: Dihydroxy-acid dehydratase, gene ilvD (Cbei_1510), UniProt A6LTK6, EC 4.2.1.9
  (2R)-2,3-dihydroxy-3-methylbutanoate => 3-methyl-2-oxobutanoate + H2O [RHEA:24809]
  (2R,3R)-2,3-dihydroxy-3-methylpentanoate => (S)-3-methyl-2-oxopentanoate + H2O [RHEA:27694]
  Cofactors: [2Fe-2S] cluster, Mg(2+)
  Evidence for the pathway: by sequence model

Pathway: L-valine biosynthesis (amino-acid biosynthesis) in Clostridium beijerinckii (strain ATCC 51743 / NCIMB 8052) (Clostridium acetobutylicum).
